epothilone C + 2 reduced [2Fe-2S]-[ferredoxin] + O2 + 2 H(+) = epothilone A + 2 oxidized [2Fe-2S]-[ferredoxin] + H2O
Rhea reaction RHEA:47804

Participants:
- epothilone C: CHEBI:80029; formula C26H39NO5S, charge 0; SMILES C/C(=C\c1csc(C)n1)[C@@H]1C/C=C\CCC[C@H](C)[C@H](O)[C@@H](C)C(=O)C(C)(C)[C@@H](O)CC(=O)O1
- O2 [dioxygen]: CHEBI:15379; formula O2, charge 0; SMILES O=O
- 2 x reduced [2Fe-2S]-[ferredoxin]: GENERIC:10001; reactive part [2Fe-2S](1+) (CHEBI:33738)
- 2 x H(+) [hydron]: CHEBI:15378; formula H, charge 1; SMILES [H+]
- epothilone A: CHEBI:31549; formula C26H39NO6S, charge 0; SMILES C/C(=C\c1csc(C)n1)[C@@H]1C[C@@H]2O[C@@H]2CCC[C@H](C)[C@H](O)[C@@H](C)C(=O)C(C)(C)[C@@H](O)CC(=O)O1
- H2O [water]: CHEBI:15377; formula H2O, charge 0; SMILES O
- 2 x oxidized [2Fe-2S]-[ferredoxin]: GENERIC:10000; reactive part [2Fe-2S](2+) (CHEBI:33737)
Reaction SMILES (left to right): [H][C@@]1(/C(C)=C/C2=CSC(C)=N2)C/C=C\CCC[C@H](C)[C@H](O)[C@@H](C)C(=O)C(C)(C)[C@@H](O)CC(=O)O1.S1[Fe]S[Fe+]1.S1[Fe]S[Fe+]1.O=O.[H+].[H+]>>[H][C@@]12CCC[C@H](C)[C@H](O)[C@@H](C)C(=O)C(C)(C)[C@@H](O)CC(=O)O[C@]([H])(/C(C)=C/C3=CSC(C)=N3)C[C@]1([H])O2.S1[Fe+]S[Fe+]1.S1[Fe+]S[Fe+]1.[H]O[H]
Status: approved, chemically balanced.

Enzymes curated in Swiss-Prot (1 proteins, 1 organisms):
- Sorangium cellulosum (Polyangium cellulosum): cyp167A1, Epothilone C/D epoxidase (Q9KIZ4; experimental; PMID:10831849)

Literature: PMID:10831849
